Organism: Listeria monocytogenes serotype 4b (strain F2365)

Member: Elongation factor P, gene efp (LMOf2365_1372), UniProt Q71ZW7
  Location: Cytoplasm
  Function: Involved in peptide bond synthesis. Stimulates efficient translation and peptide-bond synthesis on native or reconstituted 70S ribosomes in vitro. Probably functions indirectly by altering the affinity of the ribosome for aminoacyl-tRNA, thus increasing their reactivity as acceptors for peptidyl transferase.
  Evidence for the pathway: by sequence model

Pathway: polypeptide chain elongation (protein biosynthesis) in Listeria monocytogenes serotype 4b (strain F2365).
